A human gene variant entry

Variations:
mutations; OmimVar: 120250

Networks:
Cytoskeleton in muscle cells (nt06539)
Integrin signaling (nt06548)

Diseases:
Primary dystonia (H00831)
Bethlem myopathy (H01340)
Collagen VI myopathy (H01341)
Ullrich disease (H01778)

The variant described above: COL6A3 mutation
KEGG variant 1293v1, Homo sapiens
Type: Loss of function
Gene: COL6A3  collagen alpha-3(VI) chain isoform 1 precursor

References:
Baker NL et al. Molecular consequences of dominant Bethlem myopathy collagen VI mutations. Ann Neurol 62:390-405 (2007) doi:10.1002/ana.21213
Zech M et al. Recessive mutations in the alpha3 (VI) collagen gene COL6A3 cause early-onset isolated dystonia. Am J Hum Genet 96:883-93 (2015) doi:10.1016/j.ajhg.2015.04.010
